Ortholog: uncharacterized protein
KEGG ortholog K07013

[Functional classification]
* KEGG Orthology (KO) > Not Included in Pathway or Brite > Poorly characterized > Function unknown

[Genes in model organisms]
* Synechocystis sp. PCC 6803: slr0144, slr0147

[Cross-references]
* COG: COG1719
